MAVS: A Two-Sided CARD Mediating Antiviral Innate Immune Signaling and Regulating Immune Homeostasis
MAVS: A Two-Sided CARD Mediating Antiviral Innate Immune Signaling and Regulating Immune Homeostasis. Yunqiang Chen, et al. Front Microbiol. 2021;12:744348. PMC8458965, F3

Viral immune evasion mechanism against MAVS. Viruses have evolved multiple immune evasion mechanisms targeting and sequestering MAVS from the signaling pathway directly.

Possible Homo sapiens genes, matched automatically to the figure's text: NDFIP2, NLRX1, TBK1, MAVS, F2, LZTR1, PPM1G
